hanpo-GEM: Pentose phosphate pathway
Organism: Ogataea polymorpha
20 reactions and 24 genes.

- D-fructose 1-phosphate ⇌ D-glyceraldehyde + dihydroxyacetone phosphate in the cytoplasm. D-fructose 1-phosphate D-glyceraldehyde-3-phosphate-lyase (EC 4.1.2.13), encoded by Hanpo2_100096.
- D-fructose 1,6-bisphosphate ⇌ dihydroxyacetone phosphate + glyceraldehyde 3-phosphate in the cytoplasm. fructose-bisphosphate aldolase (EC 4.1.2.13), encoded by Hanpo2_100096. PMID 8435847.
- sedoheptulose 1,7-bisphosphate ⇌ D-erythrose 4-phosphate + dihydroxyacetone phosphate in the cytoplasm. sedoheptulose 1,7-bisphosphate D-glyceraldehyde-3-phosphate-lyase (EC 4.1.2.13), encoded by Hanpo2_100096.
- glyceraldehyde 3-phosphate + sedoheptulose 7-phosphate ⇌ D-erythrose 4-phosphate + D-fructose 6-phosphate in the cytoplasm. transaldolase (EC 2.2.1.2), encoded by Hanpo2_17502 or Hanpo2_17504. PMID 8300619.
- D-erythrose 4-phosphate + D-xylulose 5-phosphate ⇌ D-fructose 6-phosphate + glyceraldehyde 3-phosphate in the cytoplasm. transketolase 2 (EC 2.2.1.1), encoded by Hanpo2_103232 or Hanpo2_16032 or Hanpo2_95557.
- D-glucose 6-phosphate ⇌ D-fructose 6-phosphate in the cytoplasm. glucose-6-phosphate isomerase (EC 5.3.1.9), encoded by Hanpo2_15567. PMID 8435847.
- ATP + D-fructose 6-phosphate → ADP + D-fructose 1,6-bisphosphate + H+ in the cytoplasm. phosphofructokinase (EC 2.7.1.11), encoded by (Hanpo2_15722 or Hanpo2_16992) or ((Hanpo2_15722 or Hanpo2_16992) and (Hanpo2_15722 or Hanpo2_16992)). PMID 3007939.
- D-fructose 1,6-bisphosphate + H2O → D-fructose 6-phosphate + phosphate in the cytoplasm. fructose-bisphosphatase (EC 3.1.3.11), encoded by Hanpo2_16585.
- D-xylulose 5-phosphate + ribose-5-phosphate ⇌ glyceraldehyde 3-phosphate + sedoheptulose 7-phosphate in the cytoplasm. transketolase 1 (EC 2.2.1.1), encoded by Hanpo2_103232 or Hanpo2_16032 or Hanpo2_95557. PMID 8268320.
- ATP + sedoheptulose 7-phosphate → ADP + H+ + sedoheptulose 1,7-bisphosphate in the cytoplasm. phosphofructokinase (s7p) (EC 2.7.1.11), encoded by (Hanpo2_15722 or Hanpo2_16992) or ((Hanpo2_15722 or Hanpo2_16992) and (Hanpo2_15722 or Hanpo2_16992)).
- 2-deoxy-D-ribose + ATP → 2-deoxy-D-ribose 5-phosphate + ADP + H+ in the cytoplasm. deoxyribokinase (EC 2.7.1.15), encoded by Hanpo2_16034.
- D-glucose 6-phosphate + NADP(+) → 6-O-phosphono-D-glucono-1,5-lactone + H+ + NADPH in the cytoplasm. glucose 6-phosphate dehydrogenase (EC 1.1.1.49), encoded by Hanpo2_16324. PMID 2269430.
- 6-O-phosphono-D-glucono-1,5-lactone + H2O → 6-phospho-D-gluconate + H+ in the cytoplasm. 6-phosphogluconolactonase (EC 3.1.1.31), encoded by Hanpo2_75091 or Hanpo2_91784. PMID 14454532.
- 6-phospho-D-gluconate + NADP(+) → CO2 + D-ribulose 5-phosphate + NADPH in the cytoplasm. phosphogluconate dehydrogenase (EC 1.1.1.44), encoded by Hanpo2_17455. PMID 24626.
- D-ribulose 5-phosphate ⇌ ribose-5-phosphate in the cytoplasm. ribose-5-phosphate isomerase (EC 5.3.1.6), encoded by Hanpo2_15401 or Hanpo2_6412. PMID 9763699.
- alpha-D-ribose 1-phosphate(2-) ⇌ ribose-5-phosphate in the cytoplasm. phosphopentomutase (EC 5.4.2.2, 5.4.2.7), encoded by Hanpo2_102034 or Hanpo2_75847.
- ATP + ribose-5-phosphate → AMP + H+ + PRPP in the cytoplasm. phosphoribosylpyrophosphate synthetase (EC 2.7.6.1), encoded by ((Hanpo2_101532 or Hanpo2_81312 or Hanpo2_82340 or Hanpo2_91557) and (Hanpo2_101532 or Hanpo2_81312 or Hanpo2_82340 or Hanpo2_91557)) or ((Hanpo2_101532 or Hanpo2_81312 or Hanpo2_82340 or Hanpo2_91557) and (Hanpo2_101532 or Hanpo2_81312 or Hanpo2_82340 or Hanpo2_91557)) or ((Hanpo2_101532 or Hanpo2_81312 or Hanpo2_82340 or Hanpo2_91557) and (Hanpo2_101532 or Hanpo2_81312 or Hanpo2_82340 or Hanpo2_91557)) or ((Hanpo2_101532 or Hanpo2_81312 or Hanpo2_82340 or Hanpo2_91557) and (Hanpo2_101532 or Hanpo2_91557)) or ((Hanpo2_101532 or Hanpo2_81312 or Hanpo2_82340 or Hanpo2_91557) and (Hanpo2_101532 or Hanpo2_91557)). PMID 10212224.
- D-ribulose 5-phosphate ⇌ D-xylulose 5-phosphate in the cytoplasm. ribulose 5-phosphate 3-epimerase (EC 5.1.3.1), encoded by Hanpo2_48948. PMID 9032985.
- D-glucose 6-phosphate ⇌ D-glucose 1-phosphate in the cytoplasm. phosphoglucomutase (EC 5.4.2.2), encoded by Hanpo2_102034. PMID 18042468, 8119301.
- ATP + D-ribose → ADP + H+ + ribose-5-phosphate in the cytoplasm. ribokinase (EC 2.7.1.15), encoded by Hanpo2_16034. PMID 1964349.